Pyrimidine Biosynthesis in Thermotoga maritima MSB8
Subsystem of OptFlux repository model iTZ479, a genome-scale metabolic model of Thermotoga maritima MSB8. It holds 8 reactions and 9 genes.

1. carbamoyl-phosphate synthase (glutamine-hydrolysing), EC 6.3.5.5
   2 ATP + L-Glutamine + H2O + Bicarbonate -> 2 ADP + Carbamoyl phosphate + L-Glutamate + 2 H+ + Phosphate  (cytoplasm)
   Genes: TM_0558 and TM_0557

2. aspartate carbamoyltransferase, EC 2.1.3.2
   L-Aspartate + Carbamoyl phosphate -> N-Carbamoyl-L-aspartate + H+ + Phosphate  (cytoplasm)
   Genes: TM_1642

3. dihydroorotase, EC 3.5.2.3
   (S)-Dihydroorotate + H2O <-> N-Carbamoyl-L-aspartate + H+  (cytoplasm)
   Genes: TM_0335

4. dihydoorotic acid dehydrogenase
   (S)-Dihydroorotate + NAD+ <-> NADH + Orotate  (cytoplasm)
   Genes: TM_0333 and TM_0334

5. orotate phosphoribosyltransferase, EC 2.4.2.10
   Orotidine 5'-phosphate + Diphosphate <-> Orotate + 5-Phospho-alpha-D-ribose 1-diphosphate  (cytoplasm)
   Genes: TM_0331

6. nucleoside-diphosphate kinase (ATP:CDP), EC 2.7.4.6
   ATP + CDP <-> ADP + CTP  (cytoplasm)

7. orotidine-5'-phosphate decarboxylase, EC 4.1.1.23
   H+ + Orotidine 5'-phosphate -> CO2 + UMP  (cytoplasm)
   Genes: TM_0332

8. uridylate kinase (UMP)
   ATP + UMP -> ADP + UDP  (cytoplasm)
   Genes: TM_1443